hydroxy-t-butylamidenelfinavir
Homo sapiens, Comparative Toxicogenomics Database, MeSH C495123

Effects on cell and tissue processes:
- hydroxy-t-butylamidenelfinavir results in increased apoptotic process, in Adipose Tissue, Cell Line, Tumor (PMID 21355074)
